Automatic matches of the figure's words to Homo sapiens gene names (unchecked): WNT2, WNT1, NOTCH1

Caption: . Hypothetical pathway demonstrating function of Verrucarin J on targeting of cancer cells and CSCs.
Paper: Verrucarin J inhibits ovarian cancer and targets cancer stem cells. Kelsey Carter, et al. Oncotarget. 2017 Nov 3;8(54):92743-92756. PMC5696218, Figure 10
Pathway figure: Verrucarin J inhibits ovarian cancer and targets cancer stem cells
